Pisd (MGI:MGI:2445114)
GO-CAM causal activity model. Organism: Mus musculus.

Other statements:
- Pisd (located in mitochondrion) [PMID 18614015]